Organism: Homo sapiens

Steps in order:

(1) MITF-M dimer binds MYO5A gene
Inputs: MITF-M dimer + MYO5A gene
Outputs: MITF-M dimer:MYO5A gene
Location: nucleoplasm
MITF-M binds to the MYO5A promoter to stimulate transcription as assessed by ChIP, reporter gene assay and RT-PCR (Strub et al, 2011; Alves et al, 2017; reviewed in Cheli et al, 2010; Goding and Arnheiter, 2019).
MYO5A contributes to pigmentation by virtue of its interaction with the small GTPase RAB27A (also a direct MITF-M target), MLPH (also known as melanophilin) and actin. In response to alpha-MSH and MC1R signaling, the complex of MYO5A, RAB27A and MLPH directs melanosomes along the actin filaments to dendrites, where the transfer of melanosomes to adjacent keratinocytes is facilitated (Bahadoran et al, 2001; Fukuda et al, 2002; Nagashima et al, 2002; Kuroda and Fukuda, 2044; reviewed in Seabra and Coudrier, 2004; Hume and Seabra, 2011). In the absence of MITF-M, melanosomes instead adopt a perinuclear localization that can be rescued by overexpression of RAB27A (Chiaverini et al, 2008; Alves et al, 2017).
Where:
  MITF-M dimer = complex of 2 MITF-M
  MITF-M dimer:MYO5A gene = complex of MITF-M dimer, MYO5A gene
References, PMID: 19995375, 12062444, 21258399, 27939378, 15543135, 15117313, 11266474, 31123060, 11856727, 21936787
Follows, from another pathway: MITF dimerizes
Followed by: step 2

(2) MITF-M-dependent MYO5A expression
Inputs: MYO5A gene [nucleoplasm]
Outputs: MYO5A dimer [cytosol]
Activated by: MITF-M dimer:MYO5A gene [nucleoplasm] (active unit: MITF-M dimer)
MYO5A is an actin-based motor protein that contributes to pigmentation by regulating the localization of melanosomes. In conjunction with complex members RAB27A and MLPH, MYO5A directs melanosomes to the periphery of melanocytes as a preliminary step to the transfers of melanosomes to adjacent keratinocytes (Bahadoran et al, 2001; Nagashima et al, 2002; Fukuda et al, 2002; Kuroda and Fukuda, 2004; reviewed in Seabra and Coudrier, 2004; Hume and Seabra, 2011).
MYO5A, like its co-complex member RAB27A, is a direct transcriptional target of MITF-M as assessed by ChIP and reporter gene assay (Strub et al, 2011; Alves et al, 2017; reviewed in Cheli et al, 2010; Goding and Arnheiter, 2019).
Where:
  MYO5A dimer = complex of 2 MYO5A
References, PMID: 12062444, 19995375, 21258399, 27939378, 15543135, 15117313, 11266474, 31123060, 11856727, 21936787
Followed by: step 3

(3) p-AKT2 phosphorylates Myosin 5A
Inputs: MYO5A dimer + 2 ATP
Outputs: p-S1652-MYO5A dimer + 2 ADP
Location: cytosol
Catalysed by: p-T309,S474-AKT2 [plasma membrane], protein serine/threonine kinase activity (EC 2.7.11.-)
As inferred from mouse, AKT2 phosphorylates Myosin 5A on serine-1652. The phosphorylation promotes association of Myosin 5A with actin and ATPase activity of Myosin 5A.
Where:
  p-S1652-MYO5A dimer = complex of 2 p-S1652-MYO5A
  p-S1652-MYO5A: with O-phospho-L-serine at 1652
  p-T309,S474-AKT2: with O-phospho-L-threonine at 309, O-phospho-L-serine at 474
Follows, from another pathway: PDPK1 phosphorylates AKT2
Followed by: step 11
Leads on, in another pathway, to: SLC2A4 (GLUT4) vesicle translocates and docks at the plasma membrane

(4) MITF-M dimer and TFAP2A bind intronic elements in the IRF4 gene
Inputs: TFAP2A homodimer + MITF-M dimer + IRF4 gene
Outputs: MITF-M dimer:TFAP2A:IRF4 gene
Location: nucleoplasm
Expression of IRF4 in melanoma cells and in zebrafish is regulated by the binding of MITF-M and TFAP2A to cognate binding sites located in intron 4, as assessed by ChIP, EMSA and reporter gene assay (Kenny et al, 2005; Praetorius et al, 2013). Studies in murine melanocytes and in mouse support a role for IRF4 in mouse pigmentation in a manner that depends on MITF (Praetorius et al, 2013).
Consistent with a role for TFAP2A in promoting IRF4 expression, a naturally occurring SNP in intron 4 of IRF4 that impairs binding of TFAP2A to its site decreases expression of IRF4 (Praetorius et al, 2013). TFAP2A and TFAP2C, the two TFAP family members with the highest expression in melanocytes, appear to work cooperatively with MITF to activate a subset of target genes involved in proliferation and pigmentation. TFAP family members may act as 'pioneer' transcription factors for MITF, increasing MITF binding and chromatin accessibility (Kenny et al, 2022).
Where:
  TFAP2A homodimer = complex of 2 TFAP2A
  MITF-M dimer:TFAP2A:IRF4 gene = complex of TFAP2A homodimer, MITF-M dimer, IRF4 gene
References, PMID: 35580127, 24267888
Follows, from another pathway: MITF dimerizes
Followed by: step 5

(5) MITF-M-dependent IRF4 gene expression
Inputs: IRF4 gene
Outputs: IRF4
Location: nucleoplasm
Activated by: MITF-M dimer:TFAP2A:IRF4 gene (active unit: MITF-M dimer, TFAP2A homodimer)
Interferon Regulatory Factor 4 (IRF4) is a winged-helix-turn-helix transcription factor that binds to interferon (IFN)-stimulated response elements in promoters of IFN-responsive genes. IRF4 is expressed in melanocytes, melanoma cell lines and in most melanomas and is associated with human pigmentation (Grossman et al, 1996; Sundram et al, 2003; Sulem et al, 2007; Han et al, 2008).
Expression of IRF4 in melanoma cells and in zebrafish is regulated by the binding of MITF-M and TFAP2A to cognate binding sites located in intron 4, as assessed by ChIP, EMSA and reporter gene assay (Kenny et al, 2005; Praetorius et al, 2013). Studies in murine melanocytes and in mouse support a role for IRF4 in mouse pigmentation in a manner that depends on MITF (Praetorius et al, 2013).
Consistent with a role for TFAP2A in promoting IRF4 expression, a naturally occurring SNP in intron 4 of IRF4 that impairs binding of TFAP2A to its site decreases expression of IRF4 (Praetorius et al, 2013). TFAPA2 and TFAP2C, the two TFAP family members with the highest expression in melanocytes, appear to work cooperatively with MITF to activate a subset of target genes involved in proliferation and pigmentation. TFAP family members may act as 'pioneer' transcription factors for MITF, increasing MITF binding and chromatin accessibility (Kenny et al, 2022).
References, PMID: 18483556, 12920225, 17952075, 35580127, 24267888, 8921401
Followed by: step 6

(6) IRF4 binds the TYR promoter
Inputs: IRF4 + TYR gene
Outputs: IRF4:TYR gene
Location: nucleoplasm
IRF4 binds to elements in the promoter of the TYR gene to promote its expression, as assesed by reporter gene and ChIP in melanocytes and melanoma cell lines (Praetorious et al, 2013). Consistent with this, knockdown of IRF4 decreases TYR expression in 501mel cells. IRF4-dependent TYR expression depends on cooperation with MITF-M, as demonstrated by co-transfection assays in HEK293 cells (Praetorius et al, 2013).
Where:
  IRF4:TYR gene = complex of IRF4, TYR gene
References, PMID: 24267888
Followed by: step 19

(7) USF1 is phosphorylated by p-MAPK14
Inputs: USF1 dimer + 2 ATP
Outputs: 2 ADP + pT153 USF1 dimer
Location: nucleoplasm
Catalysed by: p-T180,Y182-MAPK14, protein serine/threonine kinase activity (active unit: p-T180,Y182-MAPK14) (EC 2.7.11.-)
Upstream Stimulatory Factor 1 (USF1) is a transcription factor that binds as a dimer to symmetrical E-box sequences (5'-CACGTG-3'). It has been identified with MITF-M as a regulator of TYR gene expression downstream of UV signaling (Galibert et al, 1998; Galibert et al, 2001; Corre et al, 2004; Corre et al, 2009). MAPK14 (also known as p38 alpha)-dependent phosphorylation of USF1 at residue T153 is promoted by UV stimulation in melanoma cells and enhances DNA-binding at the TYR promoter as assessed by ChIP and EMSA (Galibert et al, 2001).
Where:
  USF1 dimer = complex of 2 USF1
  pT153 USF1 dimer = complex of 2 pT153 USF1
  pT153 USF1: with O-phospho-L-threonine at 153
  p-T180,Y182-MAPK14: with O-phospho-L-threonine at 180, O4'-phospho-L-tyrosine at 182
References, PMID: 11532965, 15358786, 19389701, 9550420
Followed by: step 8

(8) p-T153 USF1 dimer binds the TYR promoter
Inputs: pT153 USF1 dimer + TYR gene
Outputs: pT153 USF1 dimer:TYR promoter
Location: nucleoplasm
p-T153 USF1 binds to E- and M-box elements in the promoter of the TYR gene as assessed by ChIP and EMSA to stimulate transcription (Galibert et al, 1998; Galibert et al, 2001; Corre et al, 2004; Corre et al, 2009).
Where:
  pT153 USF1 dimer:TYR promoter = complex of pT153 USF1 dimer, TYR gene
References, PMID: 11532965, 15358786, 19389701, 9550420
Followed by: step 19

(9) MITF-M dimer binds RAB27A gene
Inputs: MITF-M dimer + RAB27A gene
Outputs: MITF-M dimer:RAB27A gene
Location: nucleoplasm
MITF-M binds to the promoter of the RAB27A gene as determined by EMSA and ChIP in human and mouse cells (Chiaverini et al, 2008, Strub et al, 2011; reviewed in Cheli et al, 2010; Goding and Arnheiter, 2019). MITF-M binding to two E box elements at position-58 to -53 and -47 to -42 drives alpha-MSH and forskolin-responsive expression of RAB27A in mouse and human cells (Chiaverini et al, 2008).
Active GTP:bound RAB27A forms a tripartite complex with MYO5A (another MITF-M target gene) and MLPH (also known as melanophilin) to regulate the localization of melanosomes (Bahadoran et al, 2001; Fukuda et al, 2002; Nagashima et al, 2003; Kuroda and Fukuda, 2004; Alves et al, 2013; Evans et al, 2014; Alves et al, 2017; reviewed in Seabra and Coudrier, 2004; Cheli et al, 2010; Hume and Seabra, 2011). MYO5A interacts with the actin cytoskeleton to localize melanosomes to the ends of dendrites in a manner that also depends on RAB27A and MLPH. Experiments in which MITF-M levels are deliberately manipulated in vitro indicate that MITF-M, by regulating RAB27A, plays a role in melanosome localization (Kuroda and Fukuda, 2004; Chiaverini et al, 2008).
Where:
  MITF-M dimer:RAB27A gene = complex of MITF-M dimer, RAB27A gene
References, PMID: 12062444, 21258399, 15117313, 11266474, 18281284, 31123060, 23652798, 19995375, 27939378, 15543135, 11856727, 25065759, 21936787
Follows, from another pathway: MITF dimerizes
Followed by: step 10

(10) MITF-M-dependent RAB27A expression
Inputs: RAB27A gene [nucleoplasm]
Outputs: GGC-RAB27A [melanosome membrane]
Activated by: MITF-M dimer:RAB27A gene [nucleoplasm] (active unit: MITF-M dimer)
RAB27A is a small GTPase with roles in melanosome localization. In its active, GTP-bound form it interacts with MYO5A and MLPH (also known as melanophilin) and the tripartite complex directs melanosomes to the ends of dendrites by virtue of the MYO5A:actin interaction. Cell peripheral localization facilitates the transfer of melanosomes out of the melanocytes into adjacent keratinocytes (Chiaverini et al, 2008; Alves et al, 2017; Bahadoran et al, 2001; Fukuda et al, 2002; Nagashima et al, 2002; Kuroda and Fukuda, 2004; reviewed in Seabra and Coudrier, 2004; Hume and Seabra, 2011).
RAB27A and MYO5A are both direct targets of MITF-M as assessed by ChIP, EMSA and reporter gene assay (Chiaverini et al, 2008; Strub et al, 2011; Alves et al, 2017; reviewed in Cheli et al, 2010; Goding and Arnheiter, 2019).
Where:
  GGC-RAB27A: with S-geranylgeranyl-L-cysteine at 219, S-geranylgeranyl-L-cysteine at 221
References, PMID: 12062444, 19995375, 27939378, 21258399, 15543135, 15117313, 11266474, 18281284, 31123060, 11856727, 21936787
Followed by: step 11

(11) MLPH/MYRIP bind GGC-RAB27A and MYO5A
Inputs: GGC-RAB27A [melanosome membrane] + p-S1652-MYO5A dimer [cytosol] + MLPH,MYRIP [cytosol] + SYTL2 [cytosol]
Outputs: GGC-RAB27A:MLPH,MYRIP:SYTL2:p-S1652-MYO5A dimer [melanosome membrane]
MITF-M-dependent transcriptional targets RAB27A and MYO5A play a role in melanosome organization and maturation by regulating melanosome distribution (Chiaverini et al, 2008; Alves et al, 2017; reviewed in Hume and Seabra, 2011; Seabra and Coudrier, 2004; Cheli et al, 2010; Goding and Arnheiter, 2019). Melanosome-bound RAB27A and the actin-binding protein MYO5A form a complex mediated by the RAB effector protein MLPH, also known as melanophilin, or the RAB effector MYRIP (Nagashima et al, 2002; El-Amraoui et al, 2002). This heteromeric complex directs localization of melanosomes to the tips of dendrites prior to loading of melanosomes into adjacent keratinocytes (Bahadoran et al, 2001; Nagashima et al, 2002; El-Amraoui et al, 2002; Fukuda et al, 2002; Alves et al, 2013; Evans et al, 2014; Alves et al, 2017). Docking at the plasma membrane may be facilitated by SYTL2, another RAB27A-binding protein (Kuroda and Fukuda, 2004; Menasche et al, 2008; Yu et al, 2007. Note that the existence of a complex containing each of SYTL2, RAB27A, MYO5A and either MLPH or MYRIP has not been explicitly demonstrated.
Where:
  MLPH,MYRIP = any of MLPH, MYRIP
  GGC-RAB27A:MLPH,MYRIP:SYTL2:p-S1652-MYO5A dimer = complex of GGC-RAB27A, p-S1652-MYO5A dimer, MLPH,MYRIP, SYTL2
References, PMID: 12062444, 11964381, 15117313, 18812475, 11266474, 18281284, 31123060, 23652798, 17182843, 19995375, 27939378, 15543135, 11856727, 25065759, 21936787

(12) MITF-M dimer binds MLANA gene
Inputs: MLANA gene + MITF-M dimer
Outputs: MITF-M dimer:MLANA gene
Location: nucleoplasm
MITF-M binds to an E-box site at position -609 in the promoter of the MLANA gene to upregulate expression as assessed by ChIP, EMSA, reporter gene assay and Northern analysis (Du et al, 2003; Strub et al, 2011; reviewed in Cheli et al, 2010).
Where:
  MITF-M dimer:MLANA gene = complex of MLANA gene, MITF-M dimer
References, PMID: 12819038, 19995375, 21258399
Follows, from another pathway: MITF dimerizes
Followed by: step 13

(13) MITF-M-dependent MLANA gene expression
Inputs: MLANA gene [nucleoplasm]
Outputs: MLANA [melanosome membrane]
Activated by: MITF-M dimer:MLANA gene [nucleoplasm] (active unit: MITF-M dimer)
MLANA plays a role in melanosome maturation by interacting with PMEL to promote its stability, processing and trafficking (Hoashi et al, 2005; Ho et al, 2016). Both PMEL and MLANA are direct transcriptional targets of MITF-M as assessed by ChIP, EMSA and reporter gene and Northern analysis (Du et al, 2003; Baxter and Pavan, 2003; Strub et al, 2011; reviewed in Cheli et al, 2010; Goding and Arnheiter, 2019).
References, PMID: 12819038, 19995375, 21258399, 31123060, 15695812, 26694611

(14) MITF-M dimer binds an intronic element in the PMEL gene
Inputs: PMEL gene + MITF-M dimer
Outputs: MITF-M dimer:PMEL gene
Location: nucleoplasm
The gene for PMEL (also known as SILV) is arranged in a head-to-head fashion with another MITF target gene CDK2, and the intergenic region contains E-box elements that have been shown to be bound by MITF in vitro and in vivo to promote expression of both genes (Adachi and Lieber, 2002; Du et al, 2003). MITF-M additionally binds to an E-box element present in intron 1 of the PMEL gene to stimulate gene expression as assessed by reporter assay, Northern analysis, ChIP and EMSA (Baxter and Pavan, 2003; Du et al, 2003; Strub et al, 2011; reviewed in Cheli et al, 2010).
Where:
  MITF-M dimer:PMEL gene = complex of PMEL gene, MITF-M dimer
References, PMID: 12819038, 14643677, 19995375, 21258399, 12110178
Follows, from another pathway: MITF dimerizes
Followed by: step 15

(15) MITF-M-dependent PMEL gene expression
Inputs: PMEL gene [nucleoplasm]
Outputs: PMEL alpha:PMEL beta [melanosome membrane]
Activated by: MITF-M dimer:PMEL gene [nucleoplasm] (active unit: MITF-M dimer)
PMEL is a protein component of the melanosome that forms fibrils on which melanin is synthesized and accumulates (reviewed in Bissig et al, 2016). Another melanosome-specific protein MLANA plays a role in the maturation and stabilization of PMEL (Hoashi et al, 2005; Ho et al, 2016; reviewed in Bissig et al, 2016). Both PMEL and MLANA are direct transcriptional targets of MITF-M as assessed by ChIP, EMSA and reporter gene and Northern analysis (Du et al, 2003; Baxter and Pavan, 2003; Strub et al, 2011; reviewed in Cheli et al, 2010; Goding and Arnheiter, 2019).
Where:
  PMEL alpha:PMEL beta = complex of PMEL beta, PMEL alpha
  PMEL beta: with L-cystine (cross-link)
  PMEL alpha: with L-cystine (cross-link) at 301
References, PMID: 12819038, 14643677, 19995375, 27589732, 21258399, 31123060, 15695812, 26694611

(16) MITF-M dimer and the SWI/SNF complex bind the TYRP1 promoter
Inputs: MITF-M dimer + TYRP1 gene + BAF complex
Outputs: MITF-M dimer:BAF complex:TYRP1 gene
Location: nucleoplasm
MITF-M binds to the promoter of the TYRP1 gene to stimulate expression as assessed by reporter gene assay, electrophoretic mobility shift assay (EMSA) and chromatin immunoprecipitation (ChIP) (Bertolotto et al, 1998a, b; Fang et al, 2002; De la Serna et al, 2006; reviewed in Cheli et al, 2010). Promoter recognition is mediated by an M-box (located between position -49 and -39 in human, -44 and -33 in mouse) and a related E-box (position -238 to -233 in mouse) (Bertolotto et al, 1998a; Fang et al, 2002). Expression is also stimulated by the MITF-M-dependent recruitment of a SWI/SNF complex as assessed by co-immunoprecipitation of SMARCA4 (BRG1), SMARCE1 (INI1) and SMARCB1 (BAF57) in mouse, and in an additional study with SMARCD1 (de la Serna et al, 2006; Keenen et al, 2010; Aras et al, 2019).
Where:
  BAF complex = complex of DPF1,2,3, SMARCB1, BCL7A,B,C, ARID1A,B, SMARCE1, SMARCD1,2,3, 2 SMARCC1,2, ACTB, ACTL6A, SS18,SS18L1, SMARCA2,SMARCA4
  DPF1,2,3 = any of DPF1, DPF2, DPF3
  BCL7A,B,C = any of BCL7A, BCL7B, BCL7C
  ARID1A,B = any of ARID1A, ARID1B
  SMARCD1,2,3 = any of SMARCD1, SMARCD2, SMARCD3
  SMARCC1,2 = any of SMARCC1, SMARCC2
  SS18,SS18L1 = any of SS18, SS18L1
  SMARCA2,SMARCA4 = any of SMARCA2, SMARCA4
  MITF-M dimer:BAF complex:TYRP1 gene = complex of MITF-M dimer, TYRP1 gene, BAF complex
References, PMID: 19995375, 12136092, 16648630, 19784067, 30515787, 9447965, 9700169
Follows, from another pathway: MITF dimerizes
Followed by: step 17

(17) MITF-M-dependent TYRP1 gene expression
Inputs: TYRP1 gene [nucleoplasm]
Outputs: TYRP1 [melanosome membrane]
Activated by: MITF-M dimer:BAF complex:TYRP1 gene [nucleoplasm] (active unit: MITF-M dimer)
The TYRP1 gene encodes 5,6-dihydroxyindole-2-carboxylic acid oxidase. TYRP1 has cAMP-responsive M- and E- box elements in its promoter that are bound by MIITF-M as demonstrated by ChIP and EMSA in mouse and human cells. Transcriptional activity at the TYRP1 promoter is enhanced by the MITF-M-dependent recruitment of a SWI/SNF complex containing SMARCA4 (BRG1), SMARCE1 (BAF57) and SMARCB1 (INI1) (Bertolotto et al, 1996; Bertolotto et al, 1998 a,b; De La Serna et al, 2006; reviewed in Goding, 2000; Cheli et al, 2010; Goding and Arheiter, 2019).
The role of TYRP1 in melanin biosynthesis is somewhat ambiguous. Purified mouse TYRP1 has been shown to catalyze the oxidation of the melanin intermediate DHICA (5,6-dihydroxyindole-2-carboxylic acid) to form melanins, however this activity has not been reproduced with the human protein (Jimenez-Cervantes et al, 1994; Kobayashi et al, 1994; Boissy et al, 1998). Other models suggest that TYRP1 may play a role as a chaperone for TYR or as a buffer against melanin toxicity, however definitive evidence for these or other roles remain to be determined (Kobayashi et al, 1998; Johnson and Jackson, 1992; Luo et al, 1994; Rad et al, 2004; reviewed in Le et al, 2021)
References, PMID: 16648630, 21258399, 8027058, 9822646, 10898786, 31123060, 7813420, 9447965, 9700169, 8020595, 34021746, 19995375, 9758418, 8707852, 15265682, 1303241

(18) MITF-M and the SWI/SNF complex bind the TYR promoter
Inputs: MITF-M dimer + BAF complex + TYR gene
Outputs: M-MITF dimer:BAF complex:TYR gene
Location: nucleoplasm
As assessed by electrophoretic mobility shift assay (EMSA) and chromatin immunopreciptitation (ChIP), MITF-M binds to an M-box element at position-115 and to the related E-box element at the transcriptional start site of the TYR gene to activate transcription (Bentley et al, 1994; Takeda et al, 1998; Galibert et al, 2001; Strub et al, 2011). Some studies have demonstrated that MITF-M binding to the TYR promoter is constitutive and drives basal expression, with UV-inducible expression being driven by the basic helix loop helix protein USF1 downstream of p38 signaling (Bentley et al, 1994; Galibert et al, 2001). MITF-M also recruits the SWI/SNF complex to the promoter, as demonstrated through co-immunoprecipitation of MITF with the SWI/SNF components SMARCA4, SMARCA2, SMARCE1, SMARCB1 and in an additional study, with SMARCD1 and SMARCD2 (de la Serna et al, 2006; Keenaen et al, 2010; Aras et al, 2019). In 501MEL melanoma cells, MITF interacts with the PBAF chromatin remodelling complex containing SMARCA4, PBRM1, SMARCC1, SMARCD2, ACTL6A and CHD7 (Laurette et al, 2015).
Where:
  M-MITF dimer:BAF complex:TYR gene = complex of MITF-M dimer, BAF complex, TYR gene
References, PMID: 16648630, 21258399, 11532965, 7969139, 19784067, 30515787, 31123060, 25803486
Followed by: step 19

(19) MITF-M-dependent TYR gene expression
Inputs: TYR gene [nucleoplasm]
Outputs: TYR [melanosome membrane]
Activated by: pT153 USF1 dimer:TYR promoter [nucleoplasm] (active unit: pT153 USF1 dimer) | IRF4:TYR gene [nucleoplasm] (active unit: IRF4) | M-MITF dimer:BAF complex:TYR gene [nucleoplasm] (active unit: MITF-M dimer)
Tyrosinase, encoded by the TYR gene, catalyzes the first two steps in the synthesis of melanin from tyrosine, the conversion of tyrosine to 3,4-dihydroxyphenylalanine (DOPA) and of DOPA to DOPA quinone (reviewed in Cheli et al, 2010). Through reporter gene assays, MITF was identified as a transcriptional activator that stimulates TYR gene expression through an E-box adjacent to the transcriptional start site (Bentley et al, 1994). Subsequent studies demonstrated direct binding of MITF to the TYR promoter in human and mouse in vitro and in vivo (Bertolotto et al, 1996; Bertolotto et al, 1998 a, b; Galibert et al, 2001; Strub et al, 2011). UV-dependent upregulation of MITF appears to additionally depend on the binding of USF1 to the TYR promoter (Bertolotto et al, 1996; Bertolotto et al, 1998 a,b; Takeda et al, 1998; Galibert et al, 2001; Strub et al, 2011; reviewed in Goding and Arnheiter, 2019). MITF-M also recruits the SWI/SNF complex to the promoter, as demonstrated through co-immunoprecipitation of MITF with SWI/SNF components SMARCA4, SMARCE1 and SMARCB1 in mouse (de la Serna et al, 2006). The MITF-M-dependent transcription factor IRF4 also contributes to TYR gene expression, binding to elements in the TYR promoter to stimulate expression in a co-operative manner with MITF-M (Praetorius et al, 2013).
References, PMID: 19995375, 16648630, 21258399, 11532965, 7969139, 31123060, 8707852, 24267888, 9447965, 10587587, 9700169

(20) MITF-M dimer binds GPR143 promoter
Inputs: MITF-M dimer + GPR143 gene
Outputs: MITF-M dimer:GPR143 gene
Location: nucleoplasm
MITF-M binds to an E-box at position -34 of the promoter of the GRP143 gene to stimulate expression (Vetrini et al, 2004; Strub et al, 2011; reviewed in Cheli et al, 2010).
Where:
  MITF-M dimer:GPR143 gene = complex of MITF-M dimer, GPR143 gene
References, PMID: 19995375, 15254223, 21258399
Follows, from another pathway: MITF dimerizes
Followed by: step 21

(21) MITF-M-dependent GPR143 expression
Inputs: GPR143 gene [nucleoplasm]
Outputs: GPR143 [plasma membrane]
Activated by: MITF-M dimer:GPR143 gene [nucleoplasm] (active unit: MITF-M dimer)
GPR143 encodes a GPCR that, with MLANA, plays a role in the maturation and localization of PMEL. In this capacity, GPR143 contributes to the melanosome maturation and organization (Cortese et al, 2005; Schaiffino and Tacchetti, 2005; Vetrini et al, 2004; Palmisano et al, 2008; Giordano et al, 2009; reviewed in Cheli et al, 2010). Regulation of GPR143 is controlled in part by the binding of MITF-M to an E-box element in the proximal promoter (Vetrini et al, 2004; Strub et al, 2011).
References, PMID: 19995375, 15254223, 21258399, 16303920, 18697795, 16029416, 19717472

(22) MITF-M dimer, SOX10, pS133 CREB1 and CTNNB1:LEF1 bind the DCT promoter
Inputs: DCT gene + MITF-M dimer + SOX10 + LEF1:CTNNB1 + p-S133-CREB1
Outputs: MITF-M dimer:SOX10:p-S133 CREB1:LEF1:CTNNB1:DCT gene
Location: nucleoplasm
Upregulation of DCT expression during melanogenesis depends on the binding of MITF-M to M- and E-box elements in its promoter, as assessed by reporter gene assay, electrophoretic mobility shift assay (EMSA) and chromatin immunoprecipitation (ChIP) (Lowings et al, 1992; Bertolotto et al, 1998a, b; Yavuzer et al, 1995; Lang et al, 2005; Strub et al, 2011). MITF-M appears to compete with PAX3 for binding at the DCT promoter, allowing a switch from the repressive PAX3:LEF1:TLE4 complex (Lang et al, 2005). Expression is additionally stimulated downstream of cAMP signaling by the binding of CREB1 to its cognate site (Bertolotto et al, 1998a), and through the concerted binding of SOX10, LEF1 and CTNNB1 (Ludwig et al, 2004, Yasumoto et al, 2002; Lang et al, 2005; reviewed in Cheli et al, 2010).
Where:
  LEF1:CTNNB1 = complex of LEF1, CTNNB1
  p-S133-CREB1: with O-phospho-L-serine at 133
  MITF-M dimer:SOX10:p-S133 CREB1:LEF1:CTNNB1:DCT gene = complex of DCT gene, MITF-M dimer, SOX10, LEF1:CTNNB1, p-S133-CREB1
References, PMID: 19995375, 12032083, 21258399, 7824265, 1321344, 14706856, 9447965, 15729346, 9700169
Follows, from another pathway: MITF dimerizes
Followed by: step 23

(23) MITF-M-dependent DCT gene expression
Inputs: DCT gene [nucleoplasm]
Outputs: DCT [melanosome membrane]
Activated by: MITF-M dimer:SOX10:p-S133 CREB1:LEF1:CTNNB1:DCT gene [nucleoplasm] (active unit: MITF-M dimer, CTNNB1, SOX10)
DCT (also known as TYRP2) encodes L-dopachrome tautomerase, an enzyme involved in melanin biosynthesis that converts L-dopachrome into 5,6-dihydroxyindole-2-carboxylic acid (Jackson et al, 1992; Tsukamoto et al, 1992; Pennamen et al, 2021; Bouchard et al, 1994; reviewed in Cheli et al, 2010). Expression of DCT during melanogenesis is initially repressed through the combined actions of PAX3, LEF1 and TLE4 (Yasumoto et al, 2002; Ludwig et al, 2002; Lang et al, 2005). This repressive complex is replaced by MITF-M and SOX10 binding to cognate elements in the promoter concurrent with the recruitment of CTNNB1 in place of TLE4 (Yasumoto et al, 2002; Ludwig et al, 2002; Saito et al, 2002; Saito et al, 2003; Lang et al, 2005; reviewed in Cheli et al, 2010).
References, PMID: 1537333, 19995375, 12032083, 12048204, 1537334, 8306979, 33100333, 14706856, 12753399, 15729346

Members (42): ACTB, ACTL6A, AKT2, ARID1A, ARID1B, BCL7A, BCL7B, BCL7C, CREB1, CTNNB1, DCT, DPF1, DPF2, DPF3, GPR143, IRF4, LEF1, MAPK14, MITF, MLANA, MLPH, MYO5A, MYRIP, PMEL, RAB27A, SMARCA2, SMARCA4, SMARCB1, SMARCC1, SMARCC2, SMARCD1, SMARCD2, SMARCD3, SMARCE1, SOX10, SS18, SS18L1, SYTL2, TFAP2A, TYR, TYRP1, USF1

Name of the pathway: Regulation of MITF-M-dependent genes involved in pigmentation
Reactome R-HSA-9824585

Parent pathway: MITF-M-dependent gene expression

Genes involved in pigmentation and melanocyte structure and organization were among the first identified targets of MITF. Expression of enzymes TYR, DCT and TYRP1, which work sequentially to eventually convert tyrosine into eumelanin and pheomelanin, is regulated in part by the binding of MITF to M-boxes in the promoters (Bentley et al, 1994; Bertolotto et al, 1998; Yavuzer et al, 1995; reviewed in Cheli et al, 2010; Goding and Arnheiter, 2019). MITF additionally regulates the expression of structural components of the melanosome such as MLANA, SLC24A5, SILV and GPR143, although direct binding and regulation has not been demonstrated in all cases (Du et al, 2003; Cortese et al, 2005; Schiaffino and Tacchetti, 2005; reviewed in Cheli et al, 2010; Goding and Arnheiter, 2019). Genes encoding RAB27A and MYO5A, which regulate the localization and trafficking of melanosomes, are also targets of MITF (Chiaverini et al, 2008; Alves et al, 2017; reviewed in Cheli et al, 2010; Goding and Arnheiter, 2019).
References, PMID: 19995375, 12819038, 27939378, 7824265, 7969139, 16303920, 18281284, 31123060, 16029416, 9447965